SynGO synapse annotation of Gsk3b
Organism: Mus musculus
Type: Gene Ontology causal activity model
Rationale: Fig. 4F, Fig. 5C and E, GSK3b staining is conspicuously present on the postsynaptic density. Literal: "In the neuropil, dense immunolabeling was found in postsynaptic densities in both dendrites and dendritic spines." "Figure 5. ... C) A labeled astrocytic process (a) is surrounding an unlabeled blood vessel (v). The basement membrane and endothelial cell are devoid of labeling. A dendrite (d) and a postsynaptic density (white arrowhead) are also labeled. Note that myelin is completely devoid of immunostaining (black star). ... E) Examples of two synapses. One is a GSK3b-labeled synapse (white arrowhead), while the other synapse is unlabeled (black arrowhead).". Experimental description: Mouse brains are used for the immunohistochemistry and electron microscopy experiments. Literal from M6M "Immunohistochemistry Six adult male C57BL6 mice (10 to 12 week old) were used in this study."
Gene products: Gsk3b

Annotated activities:
1. activity of Gsk3b [electron microscopy, immunodetection assay: PMID 20111716]
   occurs in: postsynaptic density (part of glutamatergic synapse (part of cerebral cortex)) [PMID 20111716]